Organism: Bacillus amyloliquefaciens FZB42
Source: RegPrecise 3
Regulator type: RNA regulatory element
Size: 2 genes in 1 operons
Method: comparative genomics reconstruction; positions are relative to the first gene's start codon

Regulated operons:
- rplM-rpsI. Element: GTATGTATTTCAACC... at -104 (score 55.8). Genes: rplM (RBAM_001740): 50S ribosomal protein L13; rpsI (RBAM_001750): SSU ribosomal protein S9p (S16e).

Regulon: L13_leader regulon
Biological process: Ribosome biogenesis
Regulator family: RF00555
Regulog: L13_leader - Bacillales
